9beta-pimara-7,15-diene-3beta-ol (cpd31758) in ModelSEED biochemistry

formula C20H32O, charge 0, mass 288.472; SMILES C=C[C@]1(C)CC[C@@H]2C(=CC[C@H]3C(C)(C)[C@@H](O)CC[C@]23C)C1; InChIKey BLRQCWSOICYRPH-HDHSKVTNSA-N

Synonyms: (3beta,9beta)-pimara-7,15-dien-3-ol

MetaCyc CPD-20321; ChEBI 138966

Formed in:
- O2 + 9beta-Pimara-7,15-diene + Reduced flavin <=> H2O + H+ + Flavin + 9beta-pimara-7,15-diene-3beta-ol (rxn45862, EC 1.14.14.68)
- O2 + 9beta-Pimara-7,15-diene + reduced [NADPH--hemoprotein reductase] <=> H2O + H+ + 9beta-pimara-7,15-diene-3beta-ol + oxidized [NADPH--hemoprotein reductase] (rxn53903)